Caption: Trehalose metabolic pathway of V. volvacea.
Paper: Gene expression related to trehalose metabolism and its effect on Volvariella volvacea under low temperature stress. Xu Zhao, et al. Sci Rep. 2018;8:11011. PMC6054667, F9
Pathway figure: Trehalose metabolic pathway of V
